Pathway: butanoate metabolism
Organism: Burkholderia ambifaria (strain ATCC BAA-244 / DSM 16087 / CCUG 44356 / LMG 19182 / AMMD) (Burkholderia cepacia (strain AMMD))

Class: Lipid metabolism

Member: D-(-)-3-hydroxybutyrate oligomer hydrolase, gene Bamb_0719, UniProt Q0BHU5, EC 3.1.1.22
  (3R)-hydroxybutanoate dimer + H2O = 2 (R)-3-hydroxybutanoate + H(+) [RHEA:10172]
  Location: Secreted
  Evidence for the pathway: by sequence model
